pentabrominated diphenyl ether 100
Sus scrofa, Comparative Toxicogenomics Database, MeSH C517827

Pentabrominated diphenyl ether 100 results in increased expression of protein:
- CYP17A1 (PMID 21871953)
